Candidate Homo sapiens genes, from OCR of the figure and alias matching: H19, MIR675, EIF4A3, CTNNA1, ZEB1, CD44, ZEB2, TCF7L2, PIAS3, MYC, CASC2, CCAT2, CREB1, BCL2, ERBB4

Caption: The blue oval represents normal; the orange ovals represent lncRNAs involved in the interaction with miRNAs; the red rectangles represent miRNAs. FER1L4, CTNNAP1, CASC2, uc002kmd.1, and lnc34a interact with miRNAs to contribute to the pathogenesis of CRC. H19 and CCAT2 are involved in the metastasis and proliferation of CRC via multiple mechanisms including functioning as ceRNAs and through the WNT signaling pathway. Moreover, H19 also promotes tumor growth by recruiting and binding to eIF4A3. The UCA1-miR-204-5p-CREB1/BCL2/RAB22A regulatory network plays an important role in chemoresistance in CRC. lnc00152 acting as a ceRNA of miR-193a-3p increases the levels of ERBB4, contributing to oxaliplatin chemosensitivity in colon cancer.
Paper: Long non-coding RNAs: a rising biotarget in colorectal cancer. Jian Luo, et al. Oncotarget. 2017 Mar 28;8(13):22187-22202. PMC5400657, F1
Pathway figure: Long non-coding RNAs: a rising biotarget in colorectal cancer
